Paper: Plasticity within striatal direct pathway neurons following neonatal dopamine depletion is mediated through a novel functional coupling of serotonin 5-HT2 receptors to the ERK 1/2 Map Kinase pathway. Pierre Brown, et al. J Comp Neurol. ;498(3):415-430. PMC2585776
Possible Homo sapiens genes, matched automatically to the figure's text: FLVCR1, MAPK12, MAPK10, MAPK9, MAPK3, MAPK11, MAPK13, MAPK1, MAPK14, MAPK8, FOS
